MNXR146607: Tryptophan mitochondrial transport via proton symport

Reaction: PMF (MNXM01) [side 1] + L-tryptophan (MNXM741553) [side 1] = PMF (MNXM01) [side 2] + L-tryptophan (MNXM741553) [side 2]
Mass and charge balanced. Transport between compartments.
EC numbers: 2.A.3.1.-

The same reaction in each source database:
- BiGG TRPt2m (Tryptophan mitochondrial transport via proton symport): H+ [mitochondrion] + L-Tryptophan [mitochondrion] = H+ [cytosol] + L-Tryptophan [cytosol]
- BiGG TRPt2r (L tryptophan reversible transport via proton symport): H+ [cytosol] + L-Tryptophan [cytosol] = H+ [extracellular] + L-Tryptophan [extracellular]
- BiGG TRPt2rpp (L-tryptophan reversible transport via proton symport (periplasm)): H+ [cytosol] + L-Tryptophan [cytosol] = H+ [periplasm] + L-Tryptophan [periplasm]
- BiGG TRPth (Tryptophan permease, chloroplast): H+ [chloroplast] + L-Tryptophan [chloroplast] = H+ [cytosol] + L-Tryptophan [cytosol]
- MetaCyc TRANS-RXN-76 (tryptophan:proton symport): H+ [outside] + L-tryptophan [outside] <=> H+ [inside] + L-tryptophan [inside]
- Rhea 28879: L-tryptophan(in) + H(+)(in) = L-tryptophan(out) + H(+)(out)
- ModelSEED rxn05663 (TRANS-RXNBWI-115637.ce.maizeexp.TRP_TRP; L-tryptophan reversible transport via proton symport; L-tryptophan transport in via proton symport; L-tryptophanreversibletransportviaprotonsymport; Leu/Val/Ile amino-acid permease; TRANS-RXN-76.cp; Tryptophan permease; tryptophan transport via proton symport; tryptophan:proton symport): L-Tryptophan [outside] + H+ [outside] = L-Tryptophan [inside] + H+ [inside]
- ModelSEED rxn09326 (TRANS-RXN-76.cp; L-tryptophan reversible transport via proton symport; L-tryptophan transport in via proton symport; L-tryptophanreversibletransportviaprotonsymport; Leu/Val/Ile amino-acid permease; Tryptophan permease; tryptophan transport via proton symport; tryptophan:proton symport): L-Tryptophan [outside] + H+ [outside] = L-Tryptophan [inside] + H+ [inside]
- ModelSEED rxn09709 (tryptophan mitochondrial transport via proton symport; L-tryptophan reversible transport via proton symport; L-tryptophan transport in via proton symport; L-tryptophanreversibletransportviaprotonsymport; Leu/Val/Ile amino-acid permease; TRANS-RXN-76.cp; TRPt2m; Tryptophan permease; tryptophan transport via proton symport; tryptophan:proton symport): L-Tryptophan [inside] + H+ [inside] = L-Tryptophan [outside] + H+ [outside]
- ModelSEED rxn34411 (Tryptophan permease, chloroplast; L-tryptophan reversible transport via proton symport; L-tryptophan transport in via proton symport; L-tryptophanreversibletransportviaprotonsymport; Leu/Val/Ile amino-acid permease; R_TRPth; TRANS-RXN-76.cp; Tryptophan permease; tryptophan transport via proton symport; tryptophan:proton symport): L-Tryptophan [inside] + H+ [inside] = L-Tryptophan [outside] + H+ [outside]
- VMH TRPt2r: h [extracellular] + L-tryptophan [extracellular] => h [cytosol] + L-tryptophan [cytosol]
- VMH TRPt2rpp: h [periplasm] + L-tryptophan [periplasm] => h [cytosol] + L-tryptophan [cytosol]
